Pentose and glucuronate interconversion in Actinobacillus succinogenes (strain ATCC 55618 / DSM 22257 / CCUG 43843 / 130Z)

Class: Carbohydrate metabolism

Member: Uronate isomerase, gene uxaC (Asuc_0145), UniProt A6VKM8, EC 5.3.1.12
  D-glucuronate = D-fructuronate [RHEA:13049]
  aldehydo-D-galacturonate = keto-D-tagaturonate [RHEA:27702]
  Evidence for the pathway: by sequence model
